MNXR184274: heteroglycan alpha-mannosyltransferase

Reaction: GDP = GDP-alpha-D-mannose + heteroglycan
Not balanced or not checked.
Compounds:
- GDP (MNXM1103285; chebi:58189), C10H12N5O11P2, charge -3, SMILES NC1=NC2=C(N=CN2[C@@H]2O[C@H](COP(=O)([O-])OP(=O)([O-])[O-])[C@@H](O)[C@H]2O)C(=O)N1
- GDP-alpha-D-mannose (MNXM1104188; chebi:57527), C16H23N5O16P2, charge -2, SMILES NC1=NC2=C(N=CN2[C@@H]2O[C@H](COP(=O)([O-])OP(=O)([O-])O[C@H]3O[C@H](CO)[C@@H](O)[C@H](O)[C@@H]3O)[C@@H](O)[C@H]2O)C(=O)N1
- heteroglycan (MNXM7418; chebi:16966)
EC numbers: 2.4.1.48 (heteroglycan alpha-mannosyltransferase)

The same reaction in each source database:
- ModelSEED rxn41847: GDP-mannose + Heteroglycans = GDP
